Regulator: TLK2
Type: protein
Organism: Homo sapiens
Identifier: Q86UE8
Protein name: Serine/threonine-protein kinase tousled-like 2

Targets:
1. TLK2 stabilizes ASF1A by phosphorylation at Ser192. PMID 20016786
2. TLK2 acts, with unknown effect, on ASF1B by phosphorylation at Ser198. PMID 20016786